Organism: Homo sapiens

Regulation collected from pathway and interaction resources:
NFKB1 complex induces transcription of [this gene product] [ExTRI, TRRUST; PMID 16714290]
NFKB1 (Nuclear factor NF-kappa-B p105 subunit) induces transcription of [this gene product] [TRRUST, DoRothEA confidence D; PMID 16714290]
NFKB1+NFKB2 complex induces transcription of [this gene product] [ExTRI, TRRUST; PMID 16714290]
NFKB1+REL complex induces transcription of [this gene product] [ExTRI, TRRUST; PMID 16714290]
NFKB1+RELA complex induces transcription of [this gene product] [ExTRI, TRRUST; PMID 16714290]
NFKB1+RELB complex induces transcription of [this gene product] [ExTRI, TRRUST; PMID 16714290]
NFKB2 complex induces transcription of [this gene product] [ExTRI, TRRUST; PMID 16714290]
NFKB2+REL complex induces transcription of [this gene product] [ExTRI, TRRUST; PMID 16714290]
NFKB2+RELA complex induces transcription of [this gene product] [ExTRI, TRRUST; PMID 16714290]
NFKB2+RELB complex induces transcription of [this gene product] [ExTRI, TRRUST; PMID 16714290]
REL complex induces transcription of [this gene product] [ExTRI, TRRUST; PMID 16714290]
RELA complex induces transcription of [this gene product] [ExTRI, TRRUST; PMID 16714290]
RELA+RELB complex induces transcription of [this gene product] [ExTRI, TRRUST; PMID 16714290]
RELB complex induces transcription of [this gene product] [ExTRI, TRRUST; PMID 16714290]
REL+RELA complex induces transcription of [this gene product] [ExTRI, TRRUST; PMID 16714290]
REL+RELB complex induces transcription of [this gene product] [ExTRI, TRRUST; PMID 16714290]
SP1 (Transcription factor Sp1) induces transcription of [this gene product] [ExTRI, TRRUST, DoRothEA confidence D; PMID 16714290]

Intercellular roles and location: ecm, secreted, secreted receptor

Target: PGLYRP2
Identifier: Q96PD5
Protein name: N-acetylmuramoyl-L-alanine amidase